MetaCyc pathway class: L-asparagine Degradation

ModelSEED biochemistry holds 6 reactions in this class.

Broader classes: Proteinogenic Amino Acid Degradation; Amino Acid Degradation; Degradation/Utilization/Assimilation

Pathways whose reactions all fall in this class (5):
- L-asparagine degradation I (1 reactions)
- L-asparagine degradation II (3 reactions)
- L-asparagine degradation III (mammalian) (3 reactions)
- L-aspartate biosynthesis (1 reactions)
- L-aspartate degradation I (1 reactions)